MNXR207214: reaction in the MetaNetX namespace

Reaction: L-proline (MNXM114) [side 1] + L-citrulline (MNXM1582139) [side 2] = L-proline (MNXM114) [side 2] + L-citrulline (MNXM1582139) [side 1]
Mass and charge balanced. Transport between compartments.
Compounds:
- L-proline (MNXM114; chebi:60039), C5H9NO2, charge 0, SMILES O=C([O-])[C@@H]1CCC[NH2+]1
- L-citrulline (MNXM1582139; vmhM:citr_L), C6H13N3O3, charge 0, SMILES NC(=O)NCCC[C@H]([NH3+])C(=O)[O-]

The same reaction in each source database:
- VMH r2066: L-proline [cytosol] + L-citrulline [extracellular] => L-citrulline [cytosol] + L-proline [extracellular]
